Amino acid metabolism: Lysine degradation in Plasmodium falciparum 3D7
Subsystem of iAM_Pf480, a genome-scale metabolic model of Plasmodium falciparum 3D7. It holds 1 reaction and 1 gene.
The model file names no subsystems; reactions are grouped by the subsystem or pathway that their identifiers have in BiGG, VMH, KEGG or MetaCyc, so a group may be only a fragment of its pathway.

- 2-Oxoglutarate + H+ + L-Lysine + Nicotinamide adenine dinucleotide phosphate - reduced → H2O + Nicotinamide adenine dinucleotide phosphate + L Saccharopine in the cytosol. L-lysine-alpha-ketoglutarate reductase, encoded by PF3D7_0219100.